Equation: aspulvinone E + 2 dimethylallyl diphosphate = aspulvinone H + 2 diphosphate
Left side:
- aspulvinone E [aspulvinone E(1−)]: CHEBI:58240; formula C17H11O5, charge -1; SMILES O=C1O/C(=C\c2ccc(O)cc2)C([O-])=C1c1ccc(O)cc1
- 2 x dimethylallyl diphosphate [prenyl diphosphate(3−)]: CHEBI:57623; formula C5H9O7P2, charge -3; SMILES CC(C)=CCOP(=O)([O-])OP(=O)([O-])[O-]
Right side:
- aspulvinone H [aspulvinone H(1−)]: CHEBI:58013; formula C27H27O5, charge -1; SMILES CC(C)=CCc1cc(/C=C2\OC(=O)C(c3ccc(O)c(CC=C(C)C)c3)=C2[O-])ccc1O
- 2 x diphosphate [diphosphate(3−)]: CHEBI:33019; formula HO7P2, charge -3; SMILES O=P([O-])([O-])OP(=O)([O-])O
Reaction SMILES (left to right): O=C1O/C(=C\C2=CC=C(O)C=C2)C([O-])=C1C1=CC=C(O)C=C1.CC(C)=CCOP(=O)([O-])OP(=O)([O-])[O-].CC(C)=CCOP(=O)([O-])OP(=O)([O-])[O-]>>CC(C)=CCC1=C(O)C=CC(/C=C2\OC(=O)C(C3=CC(CC=C(C)C)=C(O)C=C3)=C2[O-])=C1.O=P([O-])([O-])OP(=O)([O-])O.O=P([O-])([O-])OP(=O)([O-])O
Status: approved, chemically balanced.

Enzymes curated in Swiss-Prot (1 proteins, 1 organisms):
- Aspergillus terreus (strain NIH 2624 / FGSC A1156): abpB (Q0CX54; physiological direction left-to-right; curator inference; PMID:28791090)

Literature: PMID:28791090, PMID:678538

Enzyme classification: EC 2.5.1.35, aspulvinone dimethylallyltransferase
Gene Ontology function: GO:0047691 aspulvinone dimethylallyltransferase activity
Cross-references: MetaCyc ASPULVINONE-DIMETHYLALLYLTRANSFERASE-RXN; KEGG R03799
Rhea entry RHEA:13809.
